Ligand: pyr
Organism: Drosophila melanogaster

Receptors in cell-cell communication lists:
- btl (Fibroblast growth factor receptor homolog 2): listed by FlyPhoneDB, FlyPhoneDB2; FGFR signaling pathway; high rank; annotation
- htl (Fibroblast growth factor receptor homolog 1): listed by FlyPhoneDB, FlyPhoneDB2; FGFR signaling pathway; high rank; annotation